MNXR164755: very-long-chain 3-oxoacyl-CoA reductase

Reaction: H(+) (MNXM1) + NADPH (MNXM738702) + 3-oxotetratriacontanoyl-CoA (MNXM819340) = NADP(+) (MNXM5) + (3R)-3-hydroxytetratriacontanoyl-CoA (MNXM819341)
Mass and charge balanced.
Compounds:
- H(+) (MNXM1; mnx:PROTON), H, charge 1, SMILES [H+]
- NADPH (MNXM738702; chebi:57783), C21H26N7O17P3, charge -4, SMILES NC(=O)C1=CN([C@@H]2O[C@H](COP(=O)([O-])OP(=O)([O-])OC[C@H]3O[C@@H](N4C=NC5=C4N=CN=C5N)[C@H](OP(=O)([O-])[O-])[C@@H]3O)[C@@H](O)[C@H]2O)C=CC1
- 3-oxotetratriacontanoyl-CoA (MNXM819340; metacycM:CPD-22016), C55H96N7O18P3S, charge -4, SMILES CCCCCCCCCCCCCCCCCCCCCCCCCCCCCCCC(=O)CC(=O)SCCNC(=O)CCNC(=O)[C@H](O)C(C)(C)COP(=O)([O-])OP(=O)([O-])OC[C@H]1O[C@@H](N2C=NC3=C2N=CN=C3N)[C@H](O)[C@@H]1OP(=O)([O-])[O-]
- NADP(+) (MNXM5; chebi:58349), C21H25N7O17P3, charge -3, SMILES NC(=O)C1=CC=C[N+]([C@@H]2O[C@H](COP(=O)([O-])OP(=O)([O-])OC[C@H]3O[C@@H](N4C=NC5=C4N=CN=C5N)[C@H](OP(=O)([O-])[O-])[C@@H]3O)[C@@H](O)[C@H]2O)=C1
- (3R)-3-hydroxytetratriacontanoyl-CoA (MNXM819341; metacycM:CPD-22017), C55H98N7O18P3S, charge -4, SMILES CCCCCCCCCCCCCCCCCCCCCCCCCCCCCCC[C@@H](O)CC(=O)SCCNC(=O)CCNC(=O)[C@H](O)C(C)(C)COP(=O)([O-])OP(=O)([O-])OC[C@H]1O[C@@H](N2C=NC3=C2N=CN=C3N)[C@H](O)[C@@H]1OP(=O)([O-])[O-]
EC numbers: 1.1.1.330 (very-long-chain 3-oxoacyl-CoA reductase)

The same reaction in each source database:
- MetaCyc RXN-20345: (3R)-3-hydroxytetratriacontanoyl-CoA + NADP+ <= 3-oxotetratriacontanoyl-CoA + NADPH + H+
